# palmitoyl-CoA:ecdysone O-palmitoyltransferase
KEGG reaction R02375

[Equation]
Palmitoyl-CoA + Ecdysone <=> CoA + Ecdysone palmitate

[Compounds]
CoA (C00010, C21H36N7O16P3S)
Palmitoyl-CoA (C00154, C37H66N7O17P3S)
Ecdysone (C00477, C27H44O6)
Ecdysone palmitate (C02681, C43H74O7)

[Substrate-product pairs]
CoA / Palmitoyl-CoA (RC00004)
Ecdysone / Ecdysone palmitate (RC00055)

[Enzymes]
ecdysone O-acyltransferase (EC 2.3.1.139)

[Cross-references]
RHEA: 15220
